Relations of Homo sapiens CHST7 in Recon X, through Pathway Commons
The pairs below are inferred automatically from reactions and complexes. Any citations are for those, not for the pair itself.

CHST7 catalyses a step that follows the step catalysed by CHPF [PMID 8991509, 9714738, 9883891, 10781596, 10913333, 10956661 and 8 more]; CHST11 [PMID 1147079, 9883891, 10722746, 10781596, 10781601, 10913333 and 5 more]; CHST12 [PMID 1147079, 9883891, 10722746, 10781596, 10781601, 10913333 and 5 more]; CHST13 [PMID 1147079, 9883891, 10722746, 10781596, 10781601, 10913333 and 5 more]; CHST14 [PMID 1147079, 9883891, 10722746, 10781596, 10781601, 10913333 and 5 more]; CHSY1 [PMID 8991509, 9714738, 9883891, 10781596, 10913333, 10956661 and 8 more]; CHSY3 [PMID 8991509, 9714738, 9883891, 10781596, 10913333, 10956661 and 8 more]; CSGALNACT1 [PMID 8991509, 9714738, 9883891, 10781596, 10913333, 10956661 and 8 more]; CSGALNACT2 [PMID 8991509, 9714738, 9883891, 10781596, 10913333, 10956661 and 8 more]; SLC35B2 [PMID 8619989, 8991509, 9714738, 9883891, 10781596, 10913333 and 4 more].
CHST7 catalyses a step that precedes the step catalysed by CHPF [PMID 8991509, 9714738, 9883891, 10781596, 10913333, 10956661 and 6 more]; CHPF2 [PMID 8991509, 9714738, 9883891, 10781596, 10913333, 10956661 and 6 more]; CHSY1 [PMID 8991509, 9714738, 9883891, 10781596, 10913333, 10956661 and 6 more]; CHSY3 [PMID 8991509, 9714738, 9883891, 10781596, 10913333, 10956661 and 6 more]; UST [PMID 8991509, 9714738, 9883891, 10187838, 10781596, 10913333 and 2 more].
CHST7 controls consumption of 3'-phosphonato-5'-adenylyl sulfate(4-) [PMID 8991509, 9714738, 9883891, 10781596, 10913333, 10956661 and 1 more]; chondroitin sulfate E (GalNAc4,6diS-GlcA), precursor 5a [PMID 9883891, 10781596, 10913333, 10956661, 12512856].
CHST7 controls production of adenosine 3',5'-bismonophosphate(4-) [PMID 8991509, 9714738, 9883891, 10781596, 10913333, 10956661 and 1 more].